Pathway: isopentenyl diphosphate biosynthesis via DXP pathway
Organism: Ehrlichia canis (strain Jake)

Class: Isoprenoid biosynthesis

Sub-pathway: isopentenyl diphosphate from 1-deoxy-D-xylulose 5-phosphate
Step 1 of 6: 1-deoxy-D-xylulose 5-phosphate reductoisomerase, gene dxr (Ecaj_0473), UniProt Q3YRZ5, EC 1.1.1.267
  1-deoxy-D-xylulose 5-phosphate + NADPH + H(+) => 2-C-methyl-D-erythritol 4-phosphate + NADP(+) [RHEA:13717]
  Cofactors: Mg(2+), Mn(2+)
  Evidence for the pathway: by sequence model
Step 3 of 6: 4-diphosphocytidyl-2-C-methyl-D-erythritol kinase, gene ispE (Ecaj_0317), UniProt Q3YSE4, EC 2.7.1.148
  4-CDP-2-C-methyl-D-erythritol + ATP = 4-CDP-2-C-methyl-D-erythritol 2-phosphate + ADP + H(+) [RHEA:18437]
  Evidence for the pathway: by sequence model
Step 4 of 6: 2-C-methyl-D-erythritol 2,4-cyclodiphosphate synthase, gene ispF (Ecaj_0102), UniProt Q3YT02, EC 4.6.1.12
  4-CDP-2-C-methyl-D-erythritol 2-phosphate = 2-C-methyl-D-erythritol 2,4-cyclic diphosphate + CMP [RHEA:23864]
  Cofactors: a divalent metal cation
  Evidence for the pathway: by sequence model
Step 5 of 6: 4-hydroxy-3-methylbut-2-en-1-yl diphosphate synthase (flavodoxin), gene ispG (Ecaj_0471), UniProt Q3YRZ7, EC 1.17.7.3
  (2E)-4-hydroxy-3-methylbut-2-enyl diphosphate + oxidized [flavodoxin] + H2O + 2 H(+) = 2-C-methyl-D-erythritol 2,4-cyclic diphosphate + reduced [flavodoxin] [RHEA:43604]
  Cofactors: [4Fe-4S] cluster
  Function: Converts 2C-methyl-D-erythritol 2,4-cyclodiphosphate (ME-2,4cPP) into 1-hydroxy-2-methyl-2-(E)-butenyl 4-diphosphate.
  Evidence for the pathway: by sequence model
